UDP-N-acetylmuramoyl-L-alanyl-D-glutamate--2,6-diaminopimelate ligase (murE, b0085, UniProt P22188); also called Meso-A2pm-adding enzyme, Meso-diaminopimelate-adding enzyme, UDP-MurNAc-L-Ala-D-Glu:meso-diaminopimelate ligase, UDP-MurNAc-tripeptide synthetase, UDP-N-acetylmuramyl-tripeptide synthetase

Organism: Escherichia coli K-12 MG1655
EC: 6.3.2.13
Location: Cytoplasm (Probable)
General function: Involved in ATP binding
Specific function: Catalyzes the addition of meso-diaminopimelic acid to the nucleotide precursor UDP-N-acetylmuramoyl-L-alanyl-D-glutamate (UMAG) in the biosynthesis of bacterial cell-wall peptidoglycan. Is also able to use many meso-diaminopimelate analogs as substrates, although much less efficiently, but not L-lysine

Metabolites:
Adenosine triphosphate; ADP; Diaminopimelic acid; Hydrogen ion; Inorganic phosphate; Meso-2,6-Diaminoheptanedioate; Phosphate; UDP-N-Acetylmuramoyl-L-alanyl-D-gamma-glutamyl-meso-2,6-diaminopimelate; UDP-N-Acetylmuramoyl-L-alanyl-D-glutamate; UDP-N-Acetylmuramoyl-L-alanyl-D-glutamyl-meso-2,6-diaminoheptanedioate

Gene Ontology:
Component: cell part; cytoplasm; intracellular part
Function: acid-amino acid ligase activity; adenyl nucleotide binding; adenyl ribonucleotide binding; ATP binding; binding; catalytic activity; ligase activity; ligase activity, forming carbon-nitrogen bonds; nucleoside binding; purine nucleoside binding
Process: aminoglycan metabolic process; biological regulation; biosynthetic process; carbohydrate metabolic process; cell division; cell wall biogenesis; cell wall organization or biogenesis; cellular cell wall organization or biogenesis; cellular component organization or biogenesis; cellular process; glycosaminoglycan metabolic process; metabolic process; peptidoglycan biosynthetic process; peptidoglycan metabolic process; peptidoglycan-based cell wall biogenesis; polysaccharide metabolic process; primary metabolic process; regulation of biological quality; regulation of cell shape

References:
PMID 3905407, PMID 9278503, PMID 9166795, PMID 11124264, PMID 16738553, PMID 8021219, PMID 2269304, PMID 2198024, PMID 2692800, PMID 1630901